MNXR187487: aminocyclopropanecarboxylate oxidase

Reaction: 1-aminocyclopropane-1-carboxylate (MNXM1128) + L-ascorbate (MNXM727871) + O2 (MNXM735438) = CO2 (MNXM13) + hydrogen cyanide (MNXM727657) + ethene (MNXM740127) + 2 H2O (WATER)
Not balanced or not checked.
Compounds:
- 1-aminocyclopropane-1-carboxylate (MNXM1128; chebi:58360), C4H7NO2, charge 0, SMILES [NH3+]C1(C(=O)[O-])CC1
- L-ascorbate (MNXM727871; chebi:38290), C6H7O6, charge -1, SMILES O=C1O[C@H]([C@@H](O)CO)C([O-])=C1O
- O2 (MNXM735438; chebi:15379), O2, charge 0, SMILES O=O
- CO2 (MNXM13; chebi:16526), CO2, charge 0, SMILES O=C=O
- hydrogen cyanide (MNXM727657; chebi:18407), CHN, charge 0, SMILES [H]C#N
- ethene (MNXM740127; chebi:18153), C2H4, charge 0, SMILES C=C
- H2O (WATER; mnx:WATER), H2O, charge 0, SMILES [H]O[H]
EC numbers: 1.14.17.4 (aminocyclopropanecarboxylate oxidase)

The same reaction in each source database:
- ModelSEED rxn47518: O2 + L-Ascorbate + H+ + 1-Aminocyclopropane-1-carboxylate = 2 H2O + CO2 + HCN + Ethylene
